Cbwd1: innate immunity interactions
Curated in InnateDB. Organism: Mus musculus.

Eed physically associates with Cbwd1 (physical association). coimmunoprecipitation, stem cell, embryo, PMID 24457600